Reaction class: C2c-C5a:N1b+*-*+O5a:N1a+N2a-N1a+N1a; N2a-N1a:*-*:C2c-C5a
KEGG reaction class RC00329 (atom-type changes at the reaction centre, the different atoms and the matched atoms)

Substrate-product pairs
* L-Arginine / Urea
* Urea / Agmatine
* Urea / Guanidinoacetate
* Urea / D-Arginine
* Urea / 4-Guanidinobutanoate
* Urea / Methylguanidine
* Urea / Arcaine
* Urea / 3-Guanidinopropanoate
* Urea / N-Amidino-L-aspartate
* Urea / 5-Guanidino-2-oxopentanoate
* Urea / Guanidinoproclavaminic acid
* Urea / N1-(3-Aminopropyl)agmatine

Reactions
* L-Arginine + H2O <=> L-Ornithine + Urea (R00551)
* Guanidinoacetate + H2O <=> Glycine + Urea (R00775)
* N-Amidino-L-aspartate + H2O <=> L-Aspartate + Urea (R00777)
* 3-Guanidinopropanoate + H2O <=> beta-Alanine + Urea (R00913)
* Agmatine + H2O <=> Putrescine + Urea (R01157)
* Agmatine + Urea <=> Arcaine + H2O (R01418)
* Methylguanidine + H2O <=> Methylamine + Urea (R01589)
* 4-Guanidinobutanoate + H2O <=> 4-Aminobutanoate + Urea (R01990)
* D-Arginine + H2O <=> D-Ornithine + Urea (R02458)
* 5-Amino-2-oxopentanoic acid + Urea <=> 5-Guanidino-2-oxopentanoate + H2O (R03250)
* Guanidinoproclavaminic acid + H2O <=> Proclavaminic acid + Urea (R05357)
* N1-(3-Aminopropyl)agmatine + H2O <=> Spermidine + Urea (R10347)

Pathways
* Arginine biosynthesis (rn00220)
* Arginine and proline metabolism (rn00330)
* Metabolic pathways (rn01100)
* Biosynthesis of secondary metabolites (rn01110)

Orthologs
* arginase [EC:3.5.3.1] (K01476)
* agmatinase [EC:3.5.3.11] (K01480)
* guanidinobutyrase [EC:3.5.3.7] (K12255)
* proclavaminate amidinohydrolase [EC:3.5.3.22] (K12676)
* guanidinobutyrase / D-arginase [EC:3.5.3.7 3.5.3.10] (K25365)
* taurocyamine/4-guanidinobutanoate/3-guanidinopropanoate hydrolase [EC:3.5.3.- 3.5.3.7 3.5.3.17] (K27001)
* N1-aminopropylagmatine ureohydrolase [EC:3.5.3.24] (K27683)
